Organism: Homo sapiens
EC: 1.14.99.1
Location: Peripheral membrane protein; Peripheral membrane protein; Endoplasmic reticulum membrane; Microsome membrane
General function: Involved in peroxidase activity
Specific function: Mediates the formation of prostaglandins from arachidonate. May have a role as a major mediator of inflammation and/or a role for prostanoid signaling in activity-dependent plasticity.
Domains: An_peroxidase (PF03098)

## Reactions
Arachidonic acid + AH(2) + Oxygen = prostaglandin H(2) + A+Water (experimental data)
Prostaglandin H2 + Acceptor + Water = Prostaglandin G2 + Reduced acceptor (experimental data; R00073)
Arachidonic acid + Oxygen = Prostaglandin G2 (experimental data; R01590)

## Associated metabolites
Heme; Fe2+; Prostaglandin I2; Aspirin (PMID 17033106, 17037745, 17181859, 17258197, 17301265, 11752352); Naproxen; Ibuprofen; Celecoxib; Acetaminophen; Valdecoxib; Arachidonic acid; Oxygen; Prostaglandin H2; Water; Prostaglandin G2; Desmopressin (PMID 15644490); Eicosapentaenoic acid (PMID 12562875, 12573452, 16141635, 16190133, 17459764, 20463020); Aminosalicylic Acid (PMID 14742690, 12463455, 16855178, 12208114, 9256165); Mesalazine (PMID 14742690, 12463455, 16855178, 12208114, 9256165); Nabumetone (PMID 11153163, 11304699, 12047490, 15456329, 7615202, 11752352); Ketorolac (PMID 12110513, 12446609, 14568028, 14568029, 15102535); 5'-Hydroxylornoxicam (PMID 11563332, 9152412, 15943176, 16245223, 15756931, 11752352); Lenalidomide (PMID 15598423, 12720152); Hydroxycelecoxib (PMID 12055598, 12086292, 12086402, 12093311, 12104042, 11752352); Tolmetin (PMID 15458776, 9253954, 17391279, 14613550, 10465690, 11752352); Cisplatin (PMID 21272267); 5'-Hydroxypiroxicam (PMID 10381057, 11785774, 11153163, 11952155, 15464832, 11752352); Fenoprofen (PMID 17050798); 4'-Hydroxydiclofenac (PMID 12534640, 12588370, 12705061, 12852704, 12925531); Sulindac (PMID 10372826, 10485483, 10657949, 11078056, 11118042); Flurbiprofen (PMID 10091674, 10977131, 11006278, 11405284, 10773011, 17562170, 19066416); Clodronate (PMID 16861295); Mefenamic acid (PMID 7832763, 17150210, 15792781, 9626023, 10393680, 11752352); O-Desmethylnaproxen (PMID 17607546, 17604186, 17521299, 17612049, 17532719, 11752352); Sulfasalazine (PMID 14742690, 12463455, 16855178, 12208114, 9256165); Phenylbutazone (PMID 12213119, 15489888, 15939622, 11752352); Meloxicam (PMID 10220944, 10340919, 10381057, 10381787, 10567199, 11752352); Carprofen (PMID 10895904, 11703020, 15198222, 15939622, 17181139, 11752352); Chlorphenesin (PMID 15242808); Diflunisal (PMID 12852483, 10825891, 11673972, 11315375, 8737748, 11752352); Suprofen (PMID 17139284, 17016423, 11885959); Risedronate (PMID 20738860); Bumetanide (PMID 10974021); Salicylic acid (PMID 15035793, 15070163, 15106733, 15199473, 15348270, 5284360); Meclofenamic acid (PMID 10639181, 12409963, 15198222, 16290292, 7825862); Bromfenac (PMID 16846546, 16982289, 12016548, 19668566); Oxaprozin (PMID 17024689, 9650852, 9831331, 12065695, 19952416, 19338579); Ketoprofen (PMID 10895904, 11729362, 11814865, 14513718, 15198222, 11752352); Balsalazide (PMID 17139284, 17016423, 19743890, 17981262, 12950415); cis,trans-5'-Hydroxythalidomide (PMID 12710892, 15446566, 15598423, 15892618, 15982930, 19515014); Lumiracoxib (PMID 14552704, 14965322, 15017615, 15177307, 15655513, 11752352); Bismuth Subsalicylate (PMID 15035793, 15070163, 15106733, 15199473, 15348270, 5284360); Drospirenone (PMID 20063991); Magnesium salicylate (PMID 15035793, 15070163, 15106733, 15199473, 15348270); Salsalate (PMID 9711054, 12901032, 16808554, 10452868); Antrafenine (PMID 17607546, 17604186, 17521299, 17612049, 17532719, 11752352); 3-Hydroxymethylantipyrine (PMID 11695253, 11752352, 17175104, 17884974, 17322116); Tiaprofenic acid (PMID 17139284, 17016423, 2277128, 11752352); 6-Hydroxymethyletoricoxib (PMID 17139284, 17016423, 17164136, 17573128, 17691997, 11752352); Niflumic Acid (PMID 16301791, 17485303, 17098211); Substance P (PMID 16585602, 20926798, 16432508); Lornoxicam (PMID 20399943, 10450786, 17516707, 11846620); Nepafenac (PMID 10850857); Nonoxynol-9 (PMID 21241401)

## Pathways
Acetaminophen  Action Pathway (SMP00710); Acetylsalicylic Acid Action Pathway (SMP00083); Antipyrine Action Pathway (SMP00692); Antrafenine Action Pathway (SMP00693); Arachidonic Acid Metabolism (SMP00075); Arachidonic acid metabolism (map00590); Bromfenac Action Pathway (SMP00102); Carprofen Action Pathway (SMP00694); Celecoxib Action Pathway (SMP00096); Celecoxib Metabolism Pathway (SMP00644); Chemical carcinogenesis - DNA adducts (map05204); Diclofenac Action Pathway (SMP00093); Diflunisal Action Pathway (SMP00289); Etodolac Action Pathway (SMP00084); Etoposide Action Pathway (SMP00442); Etoposide Metabolism Pathway (SMP00601); Etoricoxib Action Pathway (SMP00695); Fenoprofen Action Pathway (SMP00696); Flurbiprofen Action Pathway (SMP00697); Ibuprofen Action Pathway (SMP00086); Ibuprofen Metabolism Pathway (SMP00590); Indomethacin Action Pathway (SMP00104); Ketoprofen Action Pathway (SMP00085); Ketorolac Action Pathway (SMP00098); Leishmaniasis (map05140); Leukotriene C4 Synthesis Deficiency (SMP00353); Lornoxicam Action Pathway (SMP00700); Lumiracoxib Action Pathway (SMP00699); Magnesium salicylate Action Pathway (SMP00698); Mefenamic Acid Action Pathway (SMP00109); Meloxicam Action Pathway (SMP00106); Nabumetone Action Pathway (SMP00114); Naproxen Action Pathway (SMP00120); Nepafenac Action Pathway (SMP00702); NF-kappa B signaling pathway (map04064); Oxaprozin Action Pathway (SMP00113); Phenylbutazone Action Pathway (SMP00701); Piroxicam Action Pathway (SMP00077); prostaglandin biosynthesis; Retrograde endocannabinoid signaling (map04723); Rofecoxib Action Pathway (SMP00087); Salicylate-sodium Action Pathway (SMP00708); Salicylic Acid Action Pathway (SMP00709); Salsalate Action Pathway (SMP00707); Serotonergic synapse (map04726); Small cell lung cancer (map05222); Sulindac Action Pathway (SMP00094); Suprofen Action Pathway (SMP00101); Tenoxicam Action Pathway (SMP00706); Tiaprofenic Acid Action Pathway (SMP00705); Tolmetin Action Pathway (SMP00704); Trisalicylate-choline Action Pathway (SMP00703); Valdecoxib Action Pathway (SMP00116); VEGF signaling pathway (map04370)

## Gene Ontology
Biological process: response to oxidative stress; response to drug; response to glucocorticoid stimulus; xenobiotic metabolic process; regulation of blood pressure; positive regulation of smooth muscle contraction; positive regulation of apoptotic process; response to lipopolysaccharide; inflammatory response; positive regulation of nitric oxide biosynthetic process; negative regulation of cell proliferation; response to cytokine stimulus; response to estradiol stimulus; response to fructose stimulus; response to organic nitrogen; response to manganese ion; memory; positive regulation of vasoconstriction; ovulation; bone mineralization; decidualization; response to vitamin D; cellular component movement; regulation of cell cycle; brown fat cell differentiation; cellular response to hypoxia; positive regulation of smooth muscle cell proliferation; positive regulation vascular endothelial growth factor production; negative regulation of calcium ion transport; positive regulation of fever generation; positive regulation of prostaglandin biosynthetic process; cyclooxygenase pathway; anagen; embryo implantation; negative regulation of synaptic transmission, dopaminergic; positive regulation of brown fat cell differentiation; positive regulation of cell migration involved in sprouting angiogenesis; positive regulation of fibroblast growth factor production; positive regulation of platelet-derived growth factor production; positive regulation of synaptic plasticity; positive regulation of synaptic transmission, glutamatergic; positive regulation of transforming growth factor beta production
Cellular component: endoplasmic reticulum membrane; nucleus; endoplasmic reticulum lumen; protein complex; neuron projection; caveola
Function: ion binding; cation binding; metal ion binding; binding; transition metal ion binding; iron ion binding; antioxidant activity; heme binding; peroxidase activity
Molecular function: metal ion binding; oxidoreductase activity, acting on single donors with incorporation of molecular oxygen, incorporation of two atoms of oxygen; heme binding; peroxidase activity; lipid binding; prostaglandin-endoperoxide synthase activity
Process: metabolic process; oxidation reduction; response to stimulus; response to stress; response to oxidative stress

## References
PMID 14702039, PMID 15489334, PMID 16710414, PMID 15308583, PMID 8473346, PMID 1380156, PMID 8181472, PMID 7945196, PMID 7947975

Protein: Prostaglandin G/H synthase 2 (gene PTGS2, UniProt P35354, HMDBP00975, locus 1q25.2-q25.3); also called COX-2, Cyclooxygenase-2, PGH synthase 2, PGHS-2, PHS II, Prostaglandin H2 synthase 2, Prostaglandin-endoperoxide synthase 2